MAML1-RBP-Jkappa-Notch3 complex
Organism: Mus musculus
Source: CORUM 5.0

Subunits:
- Maml1
- Notch3
- Rbpj